Caption: Modification of carbon metabolism pathway of S. cerevisiae for improvement of ethanol yield in this study. G-6-P: glucose; F-6-P: fructose-6-phosphate; F-1,6-BP: Fructose 1,6-bisphosphate; DHAP: dihydroxyacetone phosphate; GL3P: glycerol-3-phosphate; DHA: dihydroxyacetone; G-3-P: glyceraldehyde-3-phosphate; PEP: phosphoenolpyruvic acid; PYR: pyruvic acid; α-KET: α-ketoglutarate; Suc: Succinic acid; OAA: Oxaloacetic acid
Paper: Ethanol yield improvement in Saccharomyces cerevisiae GPD2 Delta FPS1 Delta ADH2 Delta DLD3 Delta mutant and molecular mechanism exploration based on the metabolic flux and transcriptomics approaches. Peizhou Yang, et al. Microb Cell Fact. 2022;21:160. PMC9375381, F1
Pathway figure: Ethanol yield improvement in Saccharomyces cerevisiae GPD2 Delta FPS1 Delta ADH2 Delta DLD3 Delta mutant and molecular mechanism exploration based on the metabolic flux and transcriptomics approaches
